# 7BS C5-cytosine DNA/RNA methyltransferases
Organism: Homo sapiens
Source: HGNC, mainclass

Members (5):
- DNMT1, DNMT3A, DNMT3B, DNMT3L, TRDMT1